A compound

[Properties]
Formula: C11H8N2O5
Exact mass: 248.0433
Mol weight: 248.19

[Reactions]
(E)-2-(2-Furyl)-3-(5-nitro-2-furyl)acrylamide <=> this compound (R04538, EC 5.2.1.6)

Name of this compound: (Z)-2-(2-Furyl)-3-(5-nitro-2-furyl)acrylamide
KEGG compound C04622

[Cross-references]
PubChem: 7212
ChEBI: 15660
J-GLOBAL: J2.752.417F
